sintGEM: Phosphatidylinositol signaling system (part 2 of 2)
Organism: Sungouiella intermedia
216 reactions and 18 genes.

114. PI 4-P phosphatase (1-16:1, 2-18:1), Golgi membrane (r_3173), EC 3.1.3.-
   H2O + 1-phosphatidyl-1D-myo-inositol 4-phosphate (1-16:1, 2-18:1) -> phosphate + 1-phosphatidyl-1D-myo-inositol (1-16:1, 2-18:1)  (Golgi membrane)
   Genes: YKL212W [Seq_4857]
   Evidence: PMID 22345606

115. PI 3-P phosphatase (1-18:0, 2-18:1), Golgi membrane (r_3142), EC 3.1.3.-
   H2O + 1-phosphatidyl-1D-myo-inositol 3-phosphate (1-18:0, 2-18:1) -> phosphate + 1-phosphatidyl-1D-myo-inositol (1-18:0, 2-18:1)  (Golgi membrane)
   Genes: YKL212W [Seq_4857]
   Evidence: PMID 22345606

116. phosphatidylinositol 4-kinase (1-18:0, 2-18:1), Golgi membrane (r_2842), EC 2.7.1.67
   ATP + 1-phosphatidyl-1D-myo-inositol (1-18:0, 2-18:1) -> H+ + ADP + 1-phosphatidyl-1D-myo-inositol 4-phosphate (1-18:0, 2-18:1)  (Golgi membrane)
   Genes: YDR373W [Seq_1097] and YNL267W [Seq_5533]
   Evidence: PMID 22345606

117. PI 4-P phosphatase (1-18:0, 2-18:1), Golgi membrane (r_3174), EC 3.1.3.-
   H2O + 1-phosphatidyl-1D-myo-inositol 4-phosphate (1-18:0, 2-18:1) -> phosphate + 1-phosphatidyl-1D-myo-inositol (1-18:0, 2-18:1)  (Golgi membrane)
   Genes: YKL212W [Seq_4857]
   Evidence: PMID 22345606

118. PI 3-P phosphatase (1-18:1, 2-18:1), Golgi membrane (r_3143), EC 3.1.3.-
   H2O + 1-phosphatidyl-1D-myo-inositol 3-phosphate (1-18:1, 2-18:1) -> phosphate + 1-phosphatidyl-1D-myo-inositol (1-18:1, 2-18:1)  (Golgi membrane)
   Genes: YKL212W [Seq_4857]
   Evidence: PMID 22345606

119. phosphatidylinositol 4-kinase (1-18:1, 2-18:1), Golgi membrane (r_2843), EC 2.7.1.67
   ATP + 1-phosphatidyl-1D-myo-inositol (1-18:1, 2-18:1) -> H+ + ADP + 1-phosphatidyl-1D-myo-inositol 4-phosphate (1-18:1, 2-18:1)  (Golgi membrane)
   Genes: YDR373W [Seq_1097] and YNL267W [Seq_5533]
   Evidence: PMID 22345606

120. PI 4-P phosphatase (1-18:1, 2-18:1), Golgi membrane (r_3175), EC 3.1.3.-
   H2O + 1-phosphatidyl-1D-myo-inositol 4-phosphate (1-18:1, 2-18:1) -> phosphate + 1-phosphatidyl-1D-myo-inositol (1-18:1, 2-18:1)  (Golgi membrane)
   Genes: YKL212W [Seq_4857]
   Evidence: PMID 22345606

121. PI 3,5-P2 phosphatase (1-16:0, 2-16:1), cell envelope (r_3176), EC 3.1.3.-, 3.1.3.36
   H2O + 1-phosphatidyl-1D-myo-inositol 3,5-bisphosphate (1-16:0, 2-16:1) -> 1-phosphatidyl-1D-myo-inositol 3-phosphate (1-16:0, 2-16:1) + phosphate  (cell envelope)
   Genes: YNL106C [Seq_3335] or YNL106C [Seq_3663]
   Evidence: PMID 22345606

122. PI 3-P phosphatase (1-16:0, 2-16:1), cell envelope (r_3112), EC 3.1.3.-, 3.1.3.36
   H2O + 1-phosphatidyl-1D-myo-inositol 3-phosphate (1-16:0, 2-16:1) -> 1-phosphatidyl-1D-myo-inositol (1-16:0, 2-16:1) + phosphate  (cell envelope)
   Genes: YNL106C [Seq_3335] or YNL106C [Seq_3663]
   Evidence: PMID 22345606

123. phosphatidylinositol 4-kinase (1-16:0, 2-16:1), cell envelope (r_2820), EC 2.7.1.67
   ATP + 1-phosphatidyl-1D-myo-inositol (1-16:0, 2-16:1) -> H+ + ADP + 1-phosphatidyl-1D-myo-inositol 4-phosphate (1-16:0, 2-16:1)  (cell envelope)
   Genes: YJL100W [Seq_744] or YLR305C [Seq_1262]
   Evidence: PMID 22345606

124. PI 4-P 5-kinase (1-16:0, 2-16:1), cell envelope (r_2868), EC 2.7.1.68
   ATP + 1-phosphatidyl-1D-myo-inositol 4-phosphate (1-16:0, 2-16:1) -> H+ + ADP + 1-phosphatidyl-1D-myo-inositol 4,5-bisphosphate (1-16:0, 2-16:1)  (cell envelope)
   Genes: YDR208W [Seq_2209]
   Evidence: PMID 22345606

125. PI 4,5-P2 phosphatase (1-16:0, 2-16:1), cell envelope (r_3192), EC 3.1.3.-, 3.1.3.36
   1-phosphatidyl-1D-myo-inositol 4,5-bisphosphate (1-16:0, 2-16:1) + H2O -> 1-phosphatidyl-1D-myo-inositol 4-phosphate (1-16:0, 2-16:1) + phosphate  (cell envelope)
   Genes: YNL106C [Seq_3335] or YNL106C [Seq_3663]
   Evidence: PMID 22345606

126. PI 4-P phosphatase (1-16:0, 2-16:1), cell envelope (r_3144), EC 3.1.3.-, 3.1.3.36
   1-phosphatidyl-1D-myo-inositol 4-phosphate (1-16:0, 2-16:1) + H2O -> 1-phosphatidyl-1D-myo-inositol (1-16:0, 2-16:1) + phosphate  (cell envelope)
   Genes: YNL106C [Seq_3335] or YNL106C [Seq_3663]
   Evidence: PMID 22345606

127. PI 3,5-P2 phosphatase (1-16:1, 2-16:1), cell envelope (r_3177), EC 3.1.3.-, 3.1.3.36
   H2O + 1-phosphatidyl-1D-myo-inositol 3,5-bisphosphate (1-16:1, 2-16:1) -> phosphate + 1-phosphatidyl-1D-myo-inositol 3-phosphate (1-16:1, 2-16:1)  (cell envelope)
   Genes: YNL106C [Seq_3335] or YNL106C [Seq_3663]
   Evidence: PMID 22345606

128. PI 3-P phosphatase (1-16:1, 2-16:1), cell envelope (r_3113), EC 3.1.3.-, 3.1.3.36
   H2O + 1-phosphatidyl-1D-myo-inositol 3-phosphate (1-16:1, 2-16:1) -> 1-phosphatidyl-1D-myo-inositol (1-16:1, 2-16:1) + phosphate  (cell envelope)
   Genes: YNL106C [Seq_3335] or YNL106C [Seq_3663]
   Evidence: PMID 22345606

129. phosphatidylinositol 4-kinase (1-16:1, 2-16:1), cell envelope (r_2821), EC 2.7.1.67
   ATP + 1-phosphatidyl-1D-myo-inositol (1-16:1, 2-16:1) -> H+ + ADP + 1-phosphatidyl-1D-myo-inositol 4-phosphate (1-16:1, 2-16:1)  (cell envelope)
   Genes: YJL100W [Seq_744] or YLR305C [Seq_1262]
   Evidence: PMID 22345606

130. PI 4-P 5-kinase (1-16:1, 2-16:1), cell envelope (r_2869), EC 2.7.1.68
   ATP + 1-phosphatidyl-1D-myo-inositol 4-phosphate (1-16:1, 2-16:1) -> H+ + ADP + 1-phosphatidyl-1D-myo-inositol 4,5-bisphosphate (1-16:1, 2-16:1)  (cell envelope)
   Genes: YDR208W [Seq_2209]
   Evidence: PMID 22345606

131. PI 4,5-P2 phosphatase (1-16:1, 2-16:1), cell envelope (r_3193), EC 3.1.3.-, 3.1.3.36
   1-phosphatidyl-1D-myo-inositol 4,5-bisphosphate (1-16:1, 2-16:1) + H2O -> 1-phosphatidyl-1D-myo-inositol 4-phosphate (1-16:1, 2-16:1) + phosphate  (cell envelope)
   Genes: YNL106C [Seq_3335] or YNL106C [Seq_3663]
   Evidence: PMID 22345606

132. PI 4-P phosphatase (1-16:1, 2-16:1), cell envelope (r_3145), EC 3.1.3.-, 3.1.3.36
   1-phosphatidyl-1D-myo-inositol 4-phosphate (1-16:1, 2-16:1) + H2O -> 1-phosphatidyl-1D-myo-inositol (1-16:1, 2-16:1) + phosphate  (cell envelope)
   Genes: YNL106C [Seq_3335] or YNL106C [Seq_3663]
   Evidence: PMID 22345606

133. PI 3,5-P2 phosphatase (1-18:0, 2-16:1), cell envelope (r_3178), EC 3.1.3.-, 3.1.3.36
   H2O + 1-phosphatidyl-1D-myo-inositol 3,5-bisphosphate (1-18:0, 2-16:1) -> phosphate + 1-phosphatidyl-1D-myo-inositol 3-phosphate (1-18:0, 2-16:1)  (cell envelope)
   Genes: YNL106C [Seq_3335] or YNL106C [Seq_3663]
   Evidence: PMID 22345606

134. PI 3-P phosphatase (1-18:0, 2-16:1), cell envelope (r_3114), EC 3.1.3.-, 3.1.3.36
   H2O + 1-phosphatidyl-1D-myo-inositol 3-phosphate (1-18:0, 2-16:1) -> 1-phosphatidyl-1D-myo-inositol (1-18:0, 2-16:1) + phosphate  (cell envelope)
   Genes: YNL106C [Seq_3335] or YNL106C [Seq_3663]
   Evidence: PMID 22345606

135. phosphatidylinositol 4-kinase (1-18:0, 2-16:1), cell envelope (r_2822), EC 2.7.1.67
   ATP + 1-phosphatidyl-1D-myo-inositol (1-18:0, 2-16:1) -> H+ + ADP + 1-phosphatidyl-1D-myo-inositol 4-phosphate (1-18:0, 2-16:1)  (cell envelope)
   Genes: YJL100W [Seq_744] or YLR305C [Seq_1262]
   Evidence: PMID 22345606

136. PI 4-P 5-kinase (1-18:0, 2-16:1), cell envelope (r_2870), EC 2.7.1.68
   ATP + 1-phosphatidyl-1D-myo-inositol 4-phosphate (1-18:0, 2-16:1) -> H+ + ADP + 1-phosphatidyl-1D-myo-inositol 4,5-bisphosphate (1-18:0, 2-16:1)  (cell envelope)
   Genes: YDR208W [Seq_2209]
   Evidence: PMID 22345606

137. PI 4,5-P2 phosphatase (1-18:0, 2-16:1), cell envelope (r_3194), EC 3.1.3.-, 3.1.3.36
   1-phosphatidyl-1D-myo-inositol 4,5-bisphosphate (1-18:0, 2-16:1) + H2O -> 1-phosphatidyl-1D-myo-inositol 4-phosphate (1-18:0, 2-16:1) + phosphate  (cell envelope)
   Genes: YNL106C [Seq_3335] or YNL106C [Seq_3663]
   Evidence: PMID 22345606

138. PI 4-P phosphatase (1-18:0, 2-16:1), cell envelope (r_3146), EC 3.1.3.-, 3.1.3.36
   1-phosphatidyl-1D-myo-inositol 4-phosphate (1-18:0, 2-16:1) + H2O -> 1-phosphatidyl-1D-myo-inositol (1-18:0, 2-16:1) + phosphate  (cell envelope)
   Genes: YNL106C [Seq_3335] or YNL106C [Seq_3663]
   Evidence: PMID 22345606

139. PI 3,5-P2 phosphatase (1-18:1, 2-16:1), cell envelope (r_3179), EC 3.1.3.-, 3.1.3.36
   H2O + 1-phosphatidyl-1D-myo-inositol 3,5-bisphosphate (1-18:1, 2-16:1) -> phosphate + 1-phosphatidyl-1D-myo-inositol 3-phosphate (1-18:1, 2-16:1)  (cell envelope)
   Genes: YNL106C [Seq_3335] or YNL106C [Seq_3663]
   Evidence: PMID 22345606

140. PI 3-P phosphatase (1-18:1, 2-16:1), cell envelope (r_3115), EC 3.1.3.-, 3.1.3.36
   H2O + 1-phosphatidyl-1D-myo-inositol 3-phosphate (1-18:1, 2-16:1) -> 1-phosphatidyl-1D-myo-inositol (1-18:1, 2-16:1) + phosphate  (cell envelope)
   Genes: YNL106C [Seq_3335] or YNL106C [Seq_3663]
   Evidence: PMID 22345606

141. phosphatidylinositol 4-kinase (1-18:1, 2-16:1), cell envelope (r_2823), EC 2.7.1.67
   ATP + 1-phosphatidyl-1D-myo-inositol (1-18:1, 2-16:1) -> H+ + ADP + 1-phosphatidyl-1D-myo-inositol 4-phosphate (1-18:1, 2-16:1)  (cell envelope)
   Genes: YJL100W [Seq_744] or YLR305C [Seq_1262]
   Evidence: PMID 22345606

142. PI 4-P 5-kinase (1-18:1, 2-16:1), cell envelope (r_2871), EC 2.7.1.68
   ATP + 1-phosphatidyl-1D-myo-inositol 4-phosphate (1-18:1, 2-16:1) -> H+ + ADP + 1-phosphatidyl-1D-myo-inositol 4,5-bisphosphate (1-18:1, 2-16:1)  (cell envelope)
   Genes: YDR208W [Seq_2209]
   Evidence: PMID 22345606

143. PI 4,5-P2 phosphatase (1-18:1, 2-16:1), cell envelope (r_3195), EC 3.1.3.-, 3.1.3.36
   1-phosphatidyl-1D-myo-inositol 4,5-bisphosphate (1-18:1, 2-16:1) + H2O -> 1-phosphatidyl-1D-myo-inositol 4-phosphate (1-18:1, 2-16:1) + phosphate  (cell envelope)
   Genes: YNL106C [Seq_3335] or YNL106C [Seq_3663]
   Evidence: PMID 22345606

144. PI 4-P phosphatase (1-18:1, 2-16:1), cell envelope (r_3147), EC 3.1.3.-, 3.1.3.36
   1-phosphatidyl-1D-myo-inositol 4-phosphate (1-18:1, 2-16:1) + H2O -> 1-phosphatidyl-1D-myo-inositol (1-18:1, 2-16:1) + phosphate  (cell envelope)
   Genes: YNL106C [Seq_3335] or YNL106C [Seq_3663]
   Evidence: PMID 22345606

145. PI 3,5-P2 phosphatase (1-16:0, 2-18:1), cell envelope (r_3180), EC 3.1.3.-, 3.1.3.36
   H2O + 1-phosphatidyl-1D-myo-inositol 3,5-bisphosphate (1-16:0, 2-18:1) -> phosphate + 1-phosphatidyl-1D-myo-inositol 3-phosphate (1-16:0, 2-18:1)  (cell envelope)
   Genes: YNL106C [Seq_3335] or YNL106C [Seq_3663]
   Evidence: PMID 22345606

146. PI 3-P phosphatase (1-16:0, 2-18:1), cell envelope (r_3116), EC 3.1.3.-, 3.1.3.36
   H2O + 1-phosphatidyl-1D-myo-inositol 3-phosphate (1-16:0, 2-18:1) -> 1-phosphatidyl-1D-myo-inositol (1-16:0, 2-18:1) + phosphate  (cell envelope)
   Genes: YNL106C [Seq_3335] or YNL106C [Seq_3663]
   Evidence: PMID 22345606

147. phosphatidylinositol 4-kinase (1-16:0, 2-18:1), cell envelope (r_2824), EC 2.7.1.67
   ATP + 1-phosphatidyl-1D-myo-inositol (1-16:0, 2-18:1) -> H+ + ADP + 1-phosphatidyl-1D-myo-inositol 4-phosphate (1-16:0, 2-18:1)  (cell envelope)
   Genes: YJL100W [Seq_744] or YLR305C [Seq_1262]
   Evidence: PMID 22345606

148. PI 4-P 5-kinase (1-16:0, 2-18:1), cell envelope (r_2872), EC 2.7.1.68
   ATP + 1-phosphatidyl-1D-myo-inositol 4-phosphate (1-16:0, 2-18:1) -> H+ + ADP + 1-phosphatidyl-1D-myo-inositol 4,5-bisphosphate (1-16:0, 2-18:1)  (cell envelope)
   Genes: YDR208W [Seq_2209]
   Evidence: PMID 22345606

149. PI 4,5-P2 phosphatase (1-16:0, 2-18:1), cell envelope (r_3196), EC 3.1.3.-, 3.1.3.36
   1-phosphatidyl-1D-myo-inositol 4,5-bisphosphate (1-16:0, 2-18:1) + H2O -> 1-phosphatidyl-1D-myo-inositol 4-phosphate (1-16:0, 2-18:1) + phosphate  (cell envelope)
   Genes: YNL106C [Seq_3335] or YNL106C [Seq_3663]
   Evidence: PMID 22345606

150. PI 4-P phosphatase (1-16:0, 2-18:1), cell envelope (r_3148), EC 3.1.3.-, 3.1.3.36
   1-phosphatidyl-1D-myo-inositol 4-phosphate (1-16:0, 2-18:1) + H2O -> 1-phosphatidyl-1D-myo-inositol (1-16:0, 2-18:1) + phosphate  (cell envelope)
   Genes: YNL106C [Seq_3335] or YNL106C [Seq_3663]
   Evidence: PMID 22345606

151. PI 3,5-P2 phosphatase (1-16:1, 2-18:1), cell envelope (r_3181), EC 3.1.3.-, 3.1.3.36
   H2O + 1-phosphatidyl-1D-myo-inositol 3,5-bisphosphate (1-16:1, 2-18:1) -> phosphate + 1-phosphatidyl-1D-myo-inositol 3-phosphate (1-16:1, 2-18:1)  (cell envelope)
   Genes: YNL106C [Seq_3335] or YNL106C [Seq_3663]
   Evidence: PMID 22345606

152. PI 3-P phosphatase (1-16:1, 2-18:1), cell envelope (r_3117), EC 3.1.3.-, 3.1.3.36
   H2O + 1-phosphatidyl-1D-myo-inositol 3-phosphate (1-16:1, 2-18:1) -> 1-phosphatidyl-1D-myo-inositol (1-16:1, 2-18:1) + phosphate  (cell envelope)
   Genes: YNL106C [Seq_3335] or YNL106C [Seq_3663]
   Evidence: PMID 22345606

153. phosphatidylinositol 4-kinase (1-16:1, 2-18:1), cell envelope (r_2825), EC 2.7.1.67
   ATP + 1-phosphatidyl-1D-myo-inositol (1-16:1, 2-18:1) -> H+ + ADP + 1-phosphatidyl-1D-myo-inositol 4-phosphate (1-16:1, 2-18:1)  (cell envelope)
   Genes: YJL100W [Seq_744] or YLR305C [Seq_1262]
   Evidence: PMID 22345606

154. PI 4-P 5-kinase (1-16:1, 2-18:1), cell envelope (r_2873), EC 2.7.1.68
   ATP + 1-phosphatidyl-1D-myo-inositol 4-phosphate (1-16:1, 2-18:1) -> H+ + ADP + 1-phosphatidyl-1D-myo-inositol 4,5-bisphosphate (1-16:1, 2-18:1)  (cell envelope)
   Genes: YDR208W [Seq_2209]
   Evidence: PMID 22345606

155. PI 4,5-P2 phosphatase (1-16:1, 2-18:1), cell envelope (r_3197), EC 3.1.3.-, 3.1.3.36
   1-phosphatidyl-1D-myo-inositol 4,5-bisphosphate (1-16:1, 2-18:1) + H2O -> 1-phosphatidyl-1D-myo-inositol 4-phosphate (1-16:1, 2-18:1) + phosphate  (cell envelope)
   Genes: YNL106C [Seq_3335] or YNL106C [Seq_3663]
   Evidence: PMID 22345606

156. PI 4-P phosphatase (1-16:1, 2-18:1), cell envelope (r_3149), EC 3.1.3.-, 3.1.3.36
   1-phosphatidyl-1D-myo-inositol 4-phosphate (1-16:1, 2-18:1) + H2O -> 1-phosphatidyl-1D-myo-inositol (1-16:1, 2-18:1) + phosphate  (cell envelope)
   Genes: YNL106C [Seq_3335] or YNL106C [Seq_3663]
   Evidence: PMID 22345606

157. PI 3,5-P2 phosphatase (1-18:0, 2-18:1), cell envelope (r_3182), EC 3.1.3.-, 3.1.3.36
   H2O + 1-phosphatidyl-1D-myo-inositol 3,5-bisphosphate (1-18:0, 2-18:1) -> phosphate + 1-phosphatidyl-1D-myo-inositol 3-phosphate (1-18:0, 2-18:1)  (cell envelope)
   Genes: YNL106C [Seq_3335] or YNL106C [Seq_3663]
   Evidence: PMID 22345606

158. PI 3-P phosphatase (1-18:0, 2-18:1), cell envelope (r_3118), EC 3.1.3.-, 3.1.3.36
   H2O + 1-phosphatidyl-1D-myo-inositol 3-phosphate (1-18:0, 2-18:1) -> 1-phosphatidyl-1D-myo-inositol (1-18:0, 2-18:1) + phosphate  (cell envelope)
   Genes: YNL106C [Seq_3335] or YNL106C [Seq_3663]
   Evidence: PMID 22345606

159. phosphatidylinositol 4-kinase (1-18:0, 2-18:1), cell envelope (r_2826), EC 2.7.1.67
   ATP + 1-phosphatidyl-1D-myo-inositol (1-18:0, 2-18:1) -> H+ + ADP + 1-phosphatidyl-1D-myo-inositol 4-phosphate (1-18:0, 2-18:1)  (cell envelope)
   Genes: YJL100W [Seq_744] or YLR305C [Seq_1262]
   Evidence: PMID 22345606

160. PI 4-P 5-kinase (1-18:0, 2-18:1), cell envelope (r_2874), EC 2.7.1.68
   ATP + 1-phosphatidyl-1D-myo-inositol 4-phosphate (1-18:0, 2-18:1) -> H+ + ADP + 1-phosphatidyl-1D-myo-inositol 4,5-bisphosphate (1-18:0, 2-18:1)  (cell envelope)
   Genes: YDR208W [Seq_2209]
   Evidence: PMID 22345606

161. PI 4,5-P2 phosphatase (1-18:0, 2-18:1), cell envelope (r_3198), EC 3.1.3.-, 3.1.3.36
   1-phosphatidyl-1D-myo-inositol 4,5-bisphosphate (1-18:0, 2-18:1) + H2O -> 1-phosphatidyl-1D-myo-inositol 4-phosphate (1-18:0, 2-18:1) + phosphate  (cell envelope)
   Genes: YNL106C [Seq_3335] or YNL106C [Seq_3663]
   Evidence: PMID 22345606

162. PI 4-P phosphatase (1-18:0, 2-18:1), cell envelope (r_3150), EC 3.1.3.-, 3.1.3.36
   1-phosphatidyl-1D-myo-inositol 4-phosphate (1-18:0, 2-18:1) + H2O -> 1-phosphatidyl-1D-myo-inositol (1-18:0, 2-18:1) + phosphate  (cell envelope)
   Genes: YNL106C [Seq_3335] or YNL106C [Seq_3663]
   Evidence: PMID 22345606

163. PI 3,5-P2 phosphatase (1-18:1, 2-18:1), cell envelope (r_3183), EC 3.1.3.-, 3.1.3.36
   H2O + 1-phosphatidyl-1D-myo-inositol 3,5-bisphosphate (1-18:1, 2-18:1) -> phosphate + 1-phosphatidyl-1D-myo-inositol 3-phosphate (1-18:1, 2-18:1)  (cell envelope)
   Genes: YNL106C [Seq_3335] or YNL106C [Seq_3663]
   Evidence: PMID 22345606

164. PI 3-P phosphatase (1-18:1, 2-18:1), cell envelope (r_3119), EC 3.1.3.-, 3.1.3.36
   H2O + 1-phosphatidyl-1D-myo-inositol 3-phosphate (1-18:1, 2-18:1) -> 1-phosphatidyl-1D-myo-inositol (1-18:1, 2-18:1) + phosphate  (cell envelope)
   Genes: YNL106C [Seq_3335] or YNL106C [Seq_3663]
   Evidence: PMID 22345606

165. phosphatidylinositol 4-kinase (1-18:1, 2-18:1), cell envelope (r_2827), EC 2.7.1.67
   ATP + 1-phosphatidyl-1D-myo-inositol (1-18:1, 2-18:1) -> H+ + ADP + 1-phosphatidyl-1D-myo-inositol 4-phosphate (1-18:1, 2-18:1)  (cell envelope)
   Genes: YJL100W [Seq_744] or YLR305C [Seq_1262]
   Evidence: PMID 22345606

166. PI 4-P 5-kinase (1-18:1, 2-18:1), cell envelope (r_2875), EC 2.7.1.68
   ATP + 1-phosphatidyl-1D-myo-inositol 4-phosphate (1-18:1, 2-18:1) -> H+ + ADP + 1-phosphatidyl-1D-myo-inositol 4,5-bisphosphate (1-18:1, 2-18:1)  (cell envelope)
   Genes: YDR208W [Seq_2209]
   Evidence: PMID 22345606

167. PI 4,5-P2 phosphatase (1-18:1, 2-18:1), cell envelope (r_3199), EC 3.1.3.-, 3.1.3.36
   1-phosphatidyl-1D-myo-inositol 4,5-bisphosphate (1-18:1, 2-18:1) + H2O -> 1-phosphatidyl-1D-myo-inositol 4-phosphate (1-18:1, 2-18:1) + phosphate  (cell envelope)
   Genes: YNL106C [Seq_3335] or YNL106C [Seq_3663]
   Evidence: PMID 22345606

168. PI 4-P phosphatase (1-18:1, 2-18:1), cell envelope (r_3151), EC 3.1.3.-, 3.1.3.36
   1-phosphatidyl-1D-myo-inositol 4-phosphate (1-18:1, 2-18:1) + H2O -> 1-phosphatidyl-1D-myo-inositol (1-18:1, 2-18:1) + phosphate  (cell envelope)
   Genes: YNL106C [Seq_3335] or YNL106C [Seq_3663]
   Evidence: PMID 22345606

169. PI 3,5-P2 phosphatase (1-16:0, 2-16:1), cytoplasm (r_3184), EC 3.1.3.-, 3.1.3.36
   H2O + 1-phosphatidyl-1D-myo-inositol 3,5-bisphosphate (1-16:0, 2-16:1) -> phosphate + 1-phosphatidyl-1D-myo-inositol 3-phosphate (1-16:0, 2-16:1)  (cytoplasm)
   Genes: YNL106C [Seq_3335] or YNL106C [Seq_3663]
   Evidence: PMID 22345606

170. PI 3-P phosphatase (1-16:0, 2-16:1), cytoplasm (r_3120), EC 3.1.3.-, 3.1.3.36, 3.1.3.64
   H2O + 1-phosphatidyl-1D-myo-inositol 3-phosphate (1-16:0, 2-16:1) -> phosphate + 1-phosphatidyl-1D-myo-inositol (1-16:0, 2-16:1)  (cytoplasm)
   Genes: YNL106C [Seq_3335] or YNL106C [Seq_3663]
   Evidence: PMID 22345606

171. PI 3,5-P2 phosphatase (1-16:1, 2-16:1), cytoplasm (r_3185), EC 3.1.3.-, 3.1.3.36
   H2O + 1-phosphatidyl-1D-myo-inositol 3,5-bisphosphate (1-16:1, 2-16:1) -> phosphate + 1-phosphatidyl-1D-myo-inositol 3-phosphate (1-16:1, 2-16:1)  (cytoplasm)
   Genes: YNL106C [Seq_3335] or YNL106C [Seq_3663]
   Evidence: PMID 22345606

172. PI 3-P phosphatase (1-16:1, 2-16:1), cytoplasm (r_3121), EC 3.1.3.-, 3.1.3.36, 3.1.3.64
   H2O + 1-phosphatidyl-1D-myo-inositol 3-phosphate (1-16:1, 2-16:1) -> phosphate + 1-phosphatidyl-1D-myo-inositol (1-16:1, 2-16:1)  (cytoplasm)
   Genes: YNL106C [Seq_3335] or YNL106C [Seq_3663]
   Evidence: PMID 22345606

173. PI 3,5-P2 phosphatase (1-18:0, 2-16:1), cytoplasm (r_3186), EC 3.1.3.-, 3.1.3.36
   H2O + 1-phosphatidyl-1D-myo-inositol 3,5-bisphosphate (1-18:0, 2-16:1) -> phosphate + 1-phosphatidyl-1D-myo-inositol 3-phosphate (1-18:0, 2-16:1)  (cytoplasm)
   Genes: YNL106C [Seq_3335] or YNL106C [Seq_3663]
   Evidence: PMID 22345606

174. PI 3-P phosphatase (1-18:0, 2-16:1), cytoplasm (r_3122), EC 3.1.3.-, 3.1.3.36, 3.1.3.64
   H2O + 1-phosphatidyl-1D-myo-inositol 3-phosphate (1-18:0, 2-16:1) -> phosphate + 1-phosphatidyl-1D-myo-inositol (1-18:0, 2-16:1)  (cytoplasm)
   Genes: YNL106C [Seq_3335] or YNL106C [Seq_3663]
   Evidence: PMID 22345606

175. PI 3,5-P2 phosphatase (1-18:1, 2-16:1), cytoplasm (r_3187), EC 3.1.3.-, 3.1.3.36
   H2O + 1-phosphatidyl-1D-myo-inositol 3,5-bisphosphate (1-18:1, 2-16:1) -> phosphate + 1-phosphatidyl-1D-myo-inositol 3-phosphate (1-18:1, 2-16:1)  (cytoplasm)
   Genes: YNL106C [Seq_3335] or YNL106C [Seq_3663]
   Evidence: PMID 22345606

176. PI 3-P phosphatase (1-18:1, 2-16:1), cytoplasm (r_3123), EC 3.1.3.-, 3.1.3.36, 3.1.3.64
   H2O + 1-phosphatidyl-1D-myo-inositol 3-phosphate (1-18:1, 2-16:1) -> phosphate + 1-phosphatidyl-1D-myo-inositol (1-18:1, 2-16:1)  (cytoplasm)
   Genes: YNL106C [Seq_3335] or YNL106C [Seq_3663]
   Evidence: PMID 22345606

177. PI 3,5-P2 phosphatase (1-16:0, 2-18:1), cytoplasm (r_3188), EC 3.1.3.-, 3.1.3.36
   H2O + 1-phosphatidyl-1D-myo-inositol 3,5-bisphosphate (1-16:0, 2-18:1) -> phosphate + 1-phosphatidyl-1D-myo-inositol 3-phosphate (1-16:0, 2-18:1)  (cytoplasm)
   Genes: YNL106C [Seq_3335] or YNL106C [Seq_3663]
   Evidence: PMID 22345606

178. PI 3-P phosphatase (1-16:0, 2-18:1), cytoplasm (r_3124), EC 3.1.3.-, 3.1.3.36, 3.1.3.64
   H2O + 1-phosphatidyl-1D-myo-inositol 3-phosphate (1-16:0, 2-18:1) -> phosphate + 1-phosphatidyl-1D-myo-inositol (1-16:0, 2-18:1)  (cytoplasm)
   Genes: YNL106C [Seq_3335] or YNL106C [Seq_3663]
   Evidence: PMID 22345606

179. PI 3,5-P2 phosphatase (1-16:1, 2-18:1), cytoplasm (r_3189), EC 3.1.3.-, 3.1.3.36
   H2O + 1-phosphatidyl-1D-myo-inositol 3,5-bisphosphate (1-16:1, 2-18:1) -> phosphate + 1-phosphatidyl-1D-myo-inositol 3-phosphate (1-16:1, 2-18:1)  (cytoplasm)
   Genes: YNL106C [Seq_3335] or YNL106C [Seq_3663]
   Evidence: PMID 22345606

180. PI 3-P phosphatase (1-16:1, 2-18:1), cytoplasm (r_3125), EC 3.1.3.-, 3.1.3.36, 3.1.3.64
   H2O + 1-phosphatidyl-1D-myo-inositol 3-phosphate (1-16:1, 2-18:1) -> phosphate + 1-phosphatidyl-1D-myo-inositol (1-16:1, 2-18:1)  (cytoplasm)
   Genes: YNL106C [Seq_3335] or YNL106C [Seq_3663]
   Evidence: PMID 22345606

181. PI 3,5-P2 phosphatase (1-18:0, 2-18:1), cytoplasm (r_3190), EC 3.1.3.-, 3.1.3.36
   H2O + 1-phosphatidyl-1D-myo-inositol 3,5-bisphosphate (1-18:0, 2-18:1) -> phosphate + 1-phosphatidyl-1D-myo-inositol 3-phosphate (1-18:0, 2-18:1)  (cytoplasm)
   Genes: YNL106C [Seq_3335] or YNL106C [Seq_3663]
   Evidence: PMID 22345606

182. PI 3-P phosphatase (1-18:0, 2-18:1), cytoplasm (r_3126), EC 3.1.3.-, 3.1.3.36, 3.1.3.64
   H2O + 1-phosphatidyl-1D-myo-inositol 3-phosphate (1-18:0, 2-18:1) -> phosphate + 1-phosphatidyl-1D-myo-inositol (1-18:0, 2-18:1)  (cytoplasm)
   Genes: YNL106C [Seq_3335] or YNL106C [Seq_3663]
   Evidence: PMID 22345606

183. PI 3,5-P2 phosphatase (1-18:1, 2-18:1), cytoplasm (r_3191), EC 3.1.3.-, 3.1.3.36
   H2O + 1-phosphatidyl-1D-myo-inositol 3,5-bisphosphate (1-18:1, 2-18:1) -> phosphate + 1-phosphatidyl-1D-myo-inositol 3-phosphate (1-18:1, 2-18:1)  (cytoplasm)
   Genes: YNL106C [Seq_3335] or YNL106C [Seq_3663]
   Evidence: PMID 22345606

184. PI 3-P phosphatase (1-18:1, 2-18:1), cytoplasm (r_3127), EC 3.1.3.-, 3.1.3.36, 3.1.3.64
   H2O + 1-phosphatidyl-1D-myo-inositol 3-phosphate (1-18:1, 2-18:1) -> phosphate + 1-phosphatidyl-1D-myo-inositol (1-18:1, 2-18:1)  (cytoplasm)
   Genes: YNL106C [Seq_3335] or YNL106C [Seq_3663]
   Evidence: PMID 22345606

185. PI 4,5-P2 phosphatase (1-16:0, 2-16:1), cytoplasm (r_3200), EC 3.1.3.-, 3.1.3.36
   H2O + 1-phosphatidyl-1D-myo-inositol 4,5-bisphosphate (1-16:0, 2-16:1) -> phosphate + 1-phosphatidyl-1D-myo-inositol 4-phosphate (1-16:0, 2-16:1)  (cytoplasm)
   Genes: YNL106C [Seq_3335] or YNL106C [Seq_3663]
   Evidence: PMID 22345606

186. PI 4-P phosphatase (1-16:0, 2-16:1), cytoplasm (r_3152), EC 3.1.3.-, 3.1.3.36
   H2O + 1-phosphatidyl-1D-myo-inositol 4-phosphate (1-16:0, 2-16:1) -> phosphate + 1-phosphatidyl-1D-myo-inositol (1-16:0, 2-16:1)  (cytoplasm)
   Genes: YNL106C [Seq_3335] or YNL106C [Seq_3663]
   Evidence: PMID 22345606

187. PI 4,5-P2 phosphatase (1-16:1, 2-16:1), cytoplasm (r_3201), EC 3.1.3.-, 3.1.3.36
   H2O + 1-phosphatidyl-1D-myo-inositol 4,5-bisphosphate (1-16:1, 2-16:1) -> phosphate + 1-phosphatidyl-1D-myo-inositol 4-phosphate (1-16:1, 2-16:1)  (cytoplasm)
   Genes: YNL106C [Seq_3335] or YNL106C [Seq_3663]
   Evidence: PMID 22345606

188. PI 4-P phosphatase (1-16:1, 2-16:1), cytoplasm (r_3153), EC 3.1.3.-, 3.1.3.36
   H2O + 1-phosphatidyl-1D-myo-inositol 4-phosphate (1-16:1, 2-16:1) -> phosphate + 1-phosphatidyl-1D-myo-inositol (1-16:1, 2-16:1)  (cytoplasm)
   Genes: YNL106C [Seq_3335] or YNL106C [Seq_3663]
   Evidence: PMID 22345606

189. PI 4,5-P2 phosphatase (1-18:0, 2-16:1), cytoplasm (r_3202), EC 3.1.3.-, 3.1.3.36
   H2O + 1-phosphatidyl-1D-myo-inositol 4,5-bisphosphate (1-18:0, 2-16:1) -> phosphate + 1-phosphatidyl-1D-myo-inositol 4-phosphate (1-18:0, 2-16:1)  (cytoplasm)
   Genes: YNL106C [Seq_3335] or YNL106C [Seq_3663]
   Evidence: PMID 22345606

190. PI 4-P phosphatase (1-18:0, 2-16:1), cytoplasm (r_3154), EC 3.1.3.-, 3.1.3.36
   H2O + 1-phosphatidyl-1D-myo-inositol 4-phosphate (1-18:0, 2-16:1) -> phosphate + 1-phosphatidyl-1D-myo-inositol (1-18:0, 2-16:1)  (cytoplasm)
   Genes: YNL106C [Seq_3335] or YNL106C [Seq_3663]
   Evidence: PMID 22345606

191. PI 4,5-P2 phosphatase (1-18:1, 2-16:1), cytoplasm (r_3203), EC 3.1.3.-, 3.1.3.36
   H2O + 1-phosphatidyl-1D-myo-inositol 4,5-bisphosphate (1-18:1, 2-16:1) -> phosphate + 1-phosphatidyl-1D-myo-inositol 4-phosphate (1-18:1, 2-16:1)  (cytoplasm)
   Genes: YNL106C [Seq_3335] or YNL106C [Seq_3663]
   Evidence: PMID 22345606

192. PI 4-P phosphatase (1-18:1, 2-16:1), cytoplasm (r_3155), EC 3.1.3.-, 3.1.3.36
   H2O + 1-phosphatidyl-1D-myo-inositol 4-phosphate (1-18:1, 2-16:1) -> phosphate + 1-phosphatidyl-1D-myo-inositol (1-18:1, 2-16:1)  (cytoplasm)
   Genes: YNL106C [Seq_3335] or YNL106C [Seq_3663]
   Evidence: PMID 22345606

193. PI 4,5-P2 phosphatase (1-16:0, 2-18:1), cytoplasm (r_3204), EC 3.1.3.-, 3.1.3.36
   H2O + 1-phosphatidyl-1D-myo-inositol 4,5-bisphosphate (1-16:0, 2-18:1) -> phosphate + 1-phosphatidyl-1D-myo-inositol 4-phosphate (1-16:0, 2-18:1)  (cytoplasm)
   Genes: YNL106C [Seq_3335] or YNL106C [Seq_3663]
   Evidence: PMID 22345606

194. PI 4-P phosphatase (1-16:0, 2-18:1), cytoplasm (r_3156), EC 3.1.3.-, 3.1.3.36
   H2O + 1-phosphatidyl-1D-myo-inositol 4-phosphate (1-16:0, 2-18:1) -> phosphate + 1-phosphatidyl-1D-myo-inositol (1-16:0, 2-18:1)  (cytoplasm)
   Genes: YNL106C [Seq_3335] or YNL106C [Seq_3663]
   Evidence: PMID 22345606

195. PI 4,5-P2 phosphatase (1-16:1, 2-18:1), cytoplasm (r_3205), EC 3.1.3.-, 3.1.3.36
   H2O + 1-phosphatidyl-1D-myo-inositol 4,5-bisphosphate (1-16:1, 2-18:1) -> phosphate + 1-phosphatidyl-1D-myo-inositol 4-phosphate (1-16:1, 2-18:1)  (cytoplasm)
   Genes: YNL106C [Seq_3335] or YNL106C [Seq_3663]
   Evidence: PMID 22345606

196. PI 4-P phosphatase (1-16:1, 2-18:1), cytoplasm (r_3157), EC 3.1.3.-, 3.1.3.36
   H2O + 1-phosphatidyl-1D-myo-inositol 4-phosphate (1-16:1, 2-18:1) -> phosphate + 1-phosphatidyl-1D-myo-inositol (1-16:1, 2-18:1)  (cytoplasm)
   Genes: YNL106C [Seq_3335] or YNL106C [Seq_3663]
   Evidence: PMID 22345606

197. PI 4,5-P2 phosphatase (1-18:0, 2-18:1), cytoplasm (r_3206), EC 3.1.3.-, 3.1.3.36
   H2O + 1-phosphatidyl-1D-myo-inositol 4,5-bisphosphate (1-18:0, 2-18:1) -> phosphate + 1-phosphatidyl-1D-myo-inositol 4-phosphate (1-18:0, 2-18:1)  (cytoplasm)
   Genes: YNL106C [Seq_3335] or YNL106C [Seq_3663]
   Evidence: PMID 22345606

198. PI 4-P phosphatase (1-18:0, 2-18:1), cytoplasm (r_3158), EC 3.1.3.-, 3.1.3.36
   H2O + 1-phosphatidyl-1D-myo-inositol 4-phosphate (1-18:0, 2-18:1) -> phosphate + 1-phosphatidyl-1D-myo-inositol (1-18:0, 2-18:1)  (cytoplasm)
   Genes: YNL106C [Seq_3335] or YNL106C [Seq_3663]
   Evidence: PMID 22345606

199. PI 4,5-P2 phosphatase (1-18:1, 2-18:1), cytoplasm (r_3207), EC 3.1.3.-, 3.1.3.36
   H2O + 1-phosphatidyl-1D-myo-inositol 4,5-bisphosphate (1-18:1, 2-18:1) -> phosphate + 1-phosphatidyl-1D-myo-inositol 4-phosphate (1-18:1, 2-18:1)  (cytoplasm)
   Genes: YNL106C [Seq_3335] or YNL106C [Seq_3663]
   Evidence: PMID 22345606

200. PI 4-P phosphatase (1-18:1, 2-18:1), cytoplasm (r_3159), EC 3.1.3.-, 3.1.3.36
   H2O + 1-phosphatidyl-1D-myo-inositol 4-phosphate (1-18:1, 2-18:1) -> phosphate + 1-phosphatidyl-1D-myo-inositol (1-18:1, 2-18:1)  (cytoplasm)
   Genes: YNL106C [Seq_3335] or YNL106C [Seq_3663]
   Evidence: PMID 22345606

201. PI 4,5-P2 phosphatase (1-16:0, 2-16:1), ER membrane (r_3208), EC 3.1.3.36
   H2O + 1-phosphatidyl-1D-myo-inositol 4,5-bisphosphate (1-16:0, 2-16:1) -> phosphate + 1-phosphatidyl-1D-myo-inositol 4-phosphate (1-16:0, 2-16:1)  (endoplasmic reticulum membrane)
   Genes: YOL065C [Seq_2159]
   Evidence: PMID 22345606

202. PI 4-P phosphatase (1-16:0, 2-16:1), ER membrane (r_3160), EC 3.1.3.-
   H2O + 1-phosphatidyl-1D-myo-inositol 4-phosphate (1-16:0, 2-16:1) -> phosphate + 1-phosphatidyl-1D-myo-inositol (1-16:0, 2-16:1)  (endoplasmic reticulum membrane)
   Genes: YKL212W [Seq_4857]
   Evidence: PMID 22345606

203. PI 4,5-P2 phosphatase (1-16:1, 2-16:1), ER membrane (r_3209), EC 3.1.3.36
   H2O + 1-phosphatidyl-1D-myo-inositol 4,5-bisphosphate (1-16:1, 2-16:1) -> phosphate + 1-phosphatidyl-1D-myo-inositol 4-phosphate (1-16:1, 2-16:1)  (endoplasmic reticulum membrane)
   Genes: YOL065C [Seq_2159]
   Evidence: PMID 22345606

204. PI 4-P phosphatase (1-16:1, 2-16:1), ER membrane (r_3161), EC 3.1.3.-
   H2O + 1-phosphatidyl-1D-myo-inositol 4-phosphate (1-16:1, 2-16:1) -> phosphate + 1-phosphatidyl-1D-myo-inositol (1-16:1, 2-16:1)  (endoplasmic reticulum membrane)
   Genes: YKL212W [Seq_4857]
   Evidence: PMID 22345606

205. PI 4,5-P2 phosphatase (1-18:0, 2-16:1), ER membrane (r_3210), EC 3.1.3.36
   H2O + 1-phosphatidyl-1D-myo-inositol 4,5-bisphosphate (1-18:0, 2-16:1) -> phosphate + 1-phosphatidyl-1D-myo-inositol 4-phosphate (1-18:0, 2-16:1)  (endoplasmic reticulum membrane)
   Genes: YOL065C [Seq_2159]
   Evidence: PMID 22345606

206. PI 4-P phosphatase (1-18:0, 2-16:1), ER membrane (r_3162), EC 3.1.3.-
   H2O + 1-phosphatidyl-1D-myo-inositol 4-phosphate (1-18:0, 2-16:1) -> phosphate + 1-phosphatidyl-1D-myo-inositol (1-18:0, 2-16:1)  (endoplasmic reticulum membrane)
   Genes: YKL212W [Seq_4857]
   Evidence: PMID 22345606

207. PI 4,5-P2 phosphatase (1-18:1, 2-16:1), ER membrane (r_3211), EC 3.1.3.36
   H2O + 1-phosphatidyl-1D-myo-inositol 4,5-bisphosphate (1-18:1, 2-16:1) -> phosphate + 1-phosphatidyl-1D-myo-inositol 4-phosphate (1-18:1, 2-16:1)  (endoplasmic reticulum membrane)
   Genes: YOL065C [Seq_2159]
   Evidence: PMID 22345606

208. PI 4-P phosphatase (1-18:1, 2-16:1), ER membrane (r_3163), EC 3.1.3.-
   H2O + 1-phosphatidyl-1D-myo-inositol 4-phosphate (1-18:1, 2-16:1) -> phosphate + 1-phosphatidyl-1D-myo-inositol (1-18:1, 2-16:1)  (endoplasmic reticulum membrane)
   Genes: YKL212W [Seq_4857]
   Evidence: PMID 22345606

209. PI 4,5-P2 phosphatase (1-16:0, 2-18:1), ER membrane (r_3212), EC 3.1.3.36
   H2O + 1-phosphatidyl-1D-myo-inositol 4,5-bisphosphate (1-16:0, 2-18:1) -> phosphate + 1-phosphatidyl-1D-myo-inositol 4-phosphate (1-16:0, 2-18:1)  (endoplasmic reticulum membrane)
   Genes: YOL065C [Seq_2159]
   Evidence: PMID 22345606

210. PI 4-P phosphatase (1-16:0, 2-18:1), ER membrane (r_3164), EC 3.1.3.-
   H2O + 1-phosphatidyl-1D-myo-inositol 4-phosphate (1-16:0, 2-18:1) -> phosphate + 1-phosphatidyl-1D-myo-inositol (1-16:0, 2-18:1)  (endoplasmic reticulum membrane)
   Genes: YKL212W [Seq_4857]
   Evidence: PMID 22345606

211. PI 4,5-P2 phosphatase (1-16:1, 2-18:1), ER membrane (r_3213), EC 3.1.3.36
   H2O + 1-phosphatidyl-1D-myo-inositol 4,5-bisphosphate (1-16:1, 2-18:1) -> phosphate + 1-phosphatidyl-1D-myo-inositol 4-phosphate (1-16:1, 2-18:1)  (endoplasmic reticulum membrane)
   Genes: YOL065C [Seq_2159]
   Evidence: PMID 22345606

212. PI 4-P phosphatase (1-16:1, 2-18:1), ER membrane (r_3165), EC 3.1.3.-
   H2O + 1-phosphatidyl-1D-myo-inositol 4-phosphate (1-16:1, 2-18:1) -> phosphate + 1-phosphatidyl-1D-myo-inositol (1-16:1, 2-18:1)  (endoplasmic reticulum membrane)
   Genes: YKL212W [Seq_4857]
   Evidence: PMID 22345606

213. PI 4,5-P2 phosphatase (1-18:0, 2-18:1), ER membrane (r_3214), EC 3.1.3.36
   H2O + 1-phosphatidyl-1D-myo-inositol 4,5-bisphosphate (1-18:0, 2-18:1) -> phosphate + 1-phosphatidyl-1D-myo-inositol 4-phosphate (1-18:0, 2-18:1)  (endoplasmic reticulum membrane)
   Genes: YOL065C [Seq_2159]
   Evidence: PMID 22345606

214. PI 4-P phosphatase (1-18:0, 2-18:1), ER membrane (r_3166), EC 3.1.3.-
   H2O + 1-phosphatidyl-1D-myo-inositol 4-phosphate (1-18:0, 2-18:1) -> phosphate + 1-phosphatidyl-1D-myo-inositol (1-18:0, 2-18:1)  (endoplasmic reticulum membrane)
   Genes: YKL212W [Seq_4857]
   Evidence: PMID 22345606

215. PI 4,5-P2 phosphatase (1-18:1, 2-18:1), ER membrane (r_3215), EC 3.1.3.36
   H2O + 1-phosphatidyl-1D-myo-inositol 4,5-bisphosphate (1-18:1, 2-18:1) -> phosphate + 1-phosphatidyl-1D-myo-inositol 4-phosphate (1-18:1, 2-18:1)  (endoplasmic reticulum membrane)
   Genes: YOL065C [Seq_2159]
   Evidence: PMID 22345606

216. PI 4-P phosphatase (1-18:1, 2-18:1), ER membrane (r_3167), EC 3.1.3.-
   H2O + 1-phosphatidyl-1D-myo-inositol 4-phosphate (1-18:1, 2-18:1) -> phosphate + 1-phosphatidyl-1D-myo-inositol (1-18:1, 2-18:1)  (endoplasmic reticulum membrane)
   Genes: YKL212W [Seq_4857]
   Evidence: PMID 22345606